Curated chemical-gene interactions, Comparative Toxicogenomics Database
Organism: Cricetulus griseus

The compound results in increased activity of protein:
- CAT, GSR (PMID 20708635)

Compound: Disulfiram (MeSH D004221)
